Regulon: GlxR regulon
Organism: Corynebacterium jeikeium K411
Source: RegPrecise 3
Regulator type: Transcription factor
Regulation mode: repressor (activator)
Size: 78 genes in 47 operons
Method: comparative genomics reconstruction; positions are relative to the first gene's start codon
Biological process: Energy metabolism; Carbohydrate metabolism
Effector: Cyclic 3',5'-AMP
Regulator family: CRP
Regulator locus tag: jk1972
Regulog: GlxR - Corynebacteriaceae

Regulated operons:
Operon whiB4
  Sites: TGTGACGCGCAACACG at -299 (score 4.2); TGTGACCTATTCGACA at -143 (score 3.6); TGTGAATAAAATTACT at -115 (score 3.8)
  whiB4 (jk1976): Predicted transcriptional regulator, WhiB family
Operon pbp1B
  Sites: AGTAATTTTATTCACA at -349 (score 3.8); CGTGTTGCGCGTCACA at -165 (score 4.2)
  pbp1B (jk1977): Multimodular transpeptidase-transglycosylase (EC 2.4.1.129)
Operon putP-cg1313-cg1314
  Site: AGTTGTGCGCGTCACA at -98 (score 3.8)
  putP (jk1363): Sodium/proline symporter
  cg1313 (jk1364): Putative exported protein
  cg1314 (jk1365): integral membrane protein
Operon cg3090
  Sites: TGTGATCCGCGACTCT at -115 (score 3.9); TATGACCGAGGACACA at -1 (score 3.9)
  cg3090 (jk1940): Predicted permease, MFS family
Operon fadD7-glfT
  Site: CGTGACTGAAGGCACA at -148 (score 3.8)
  fadD7 (jk2042): Long-chain-fatty-acid--CoA ligase (EC 6.2.1.3)
  glfT (jk2043): Galactofuranosyl transferase (EC 2.4.1.287)
Operon famR
  Site: TATAGGGTGAATCACA at -56 (score 3.3)
  famR (jk0257): Fatty acids metabolism transcriptional regulator FamR, MarR family
Operon acn-acnR
  Site: TGGGATGTTTTTAACA at -226 (score 3.2)
  acn (jk0969): Aconitate hydratase (EC 4.2.1.3) / 2-methylisocitrate dehydratase (EC 4.2.1.99)
  acnR (jk0970): Aconitase gene transcriptional regulator AcnR, TetR family
Operon fadD11
  Site: AGTGATCTGAATTACA at -25 (score 4.2)
  fadD11 (jk0465): Acyl-CoA synthetase, AMP-binding protein
Operon serC
  Site: TGTGACGCAGATGACA at -157 (score 4.2)
  serC (jk0425): Phosphoserine aminotransferase (EC 2.6.1.52)
Operon rpf2-ksgA-ispE-cg1040
  Site: TGTGATTTGCAGAACA at -167 (score 4.1)
  rpf2 (jk1512): Cell wall-binding protein
  ksgA (jk1511): Dimethyladenosine transferase (EC 2.1.1.-)
  ispE (jk1510): 4-diphosphocytidyl-2-C-methyl-D-erythritol kinase (EC 2.7.1.148)
  cg1040 (jk1509): Predicted ABC transporter, ATP-binding protein
Operon cg1142-cg2803
  Site: AGTGATACAAATCACT at -33 (score 4.5)
  cg1142 (jk0402): Conserved hypothetical protein
  cg2803 (jk0403): Conserved hypothetical protein
Operon cg3286-copO
  Site: GGTGACCCAGCCCACC at -103 (score 3.8)
  cg3286 (jk1433): conserved hypothetical protein
  copO (jk1434): Multicopper oxidase, secreted
Operon icd
  Site: GGAGACGAACGCCACA at -15 (score 3.8)
  icd (jk1693): Isocitrate dehydrogenase [NADP] (EC 1.1.1.42); Monomeric isocitrate dehydrogenase [NADP] (EC 1.1.1.42)
Operon cspB
  Site: TGTGACGAAGATCACA at -126 (score 5)
  cspB (jk0417): Cold-shock DNA-binding domain protein
Operon mptB-CORAM0001_0942-CORAM0001_0941-ctaA
  Site: TGTGGCGCTGGTCACG at -64 (score 4)
  mptB (jk0986): Putative membrane protein
  CORAM0001_0942 (jk0987): ABC-type multidrug transport system, ATPase component
  CORAM0001_0941 (jk0988): ABC drug efflux pump, inner membrane subunit, DrrB family
  ctaA (jk0989): Cytochrome oxidase assembly protein
Operon gluA-gluB-gluC-gluD
  Site: AGTGACCTCCGTTACT at -56 (score 3.6)
  gluA (jk0654): Glutamate ABC transporter, ATP-binding protein
  gluB (jk0655): Glutamate ABC transporter, substrate-binding protein
  gluC (jk0656): Glutamate ABC transporter, permease protein 1
  gluD (jk0657): Glutamate ABC transporter, permease protein 2
Operon amtB-glnK
  Sites: AGTGATCTGCGTCTCA at -103 (score 4.4); AGTGCTGAGACTCACA at -32 (score 4)
  amtB (jk1197): ammonium transporter NrgA
  glnK (jk1196): Nitrogen regulatory protein PII
Operon cg3220
  Site: AGAGTACTACGTCACG at -61 (score 3.5)
  cg3220 (jk0028): conserved membrane-spanning protein
Operon rpf1
  Site: TGTGATCTTCGTCACA at -291 (score 5)
  rpf1 (jk0416): Resuscitation-promoting factor Rpf1
Operon glcB
  Sites: CGTGATGTGGCTCTCT at -228 (score 3.8); CGTGAGGGAACTCACC at -80 (score 3.7)
  glcB (jk1932): Malate synthase G (EC 2.3.3.9)
Operon copR-copS-copZ-copB
  Sites: GGTGGGCTGGGTCACC at -257 (score 3.8); TATGGCTGACCACACA at -1 (score 3.4)
  copR (jk1432): Copper homeostasis transcriptional regulator CopR, OmpR family
  copS (jk1431): Copper homeostasis regulatory system, sensor kinase
  copZ (jk1430): Copper insertion chaperone and transporter component
  copB (jk1429): Copper-translocating P-type ATPase (EC 3.6.3.4)
Operon fadD10
  Site: CGTGATGCATGTCACT at -73 (score 4.3)
  fadD10 (jk0224): 4-coumarate--CoA ligase 1 (EC 6.2.1.12)
Operon fadE3-fadE4
  Site: TGTGATGCGCGCCATT at -101 (score 3.8)
  fadE3 (jk0295): Butyryl-CoA dehydrogenase (EC 1.3.99.2)
  fadE4 (jk0296): Probable acyl-CoA dehydrogenase (EC 1.3.99.3)
Operon actA
  Site: GGCGATCTACGTCACA at -75 (score 4.1)
  actA (jk0384): Butyryl-CoA:acetate-CoA transferase (EC 2.8.3.8)
Operon sufR-sufB-sufD-sufC-sufS-sufU-sufT
  Site: CGTGACCAGCGCCACA at -166 (score 4)
  sufR (jk0985): Iron-sulfur cluster biogenesis transcriptional regulator SufR, ArsR family
  sufB (jk0984): Iron-sulfur cluster assembly protein SufB
  sufD (jk0983): Iron-sulfur cluster assembly protein SufD
  sufC (jk0982): Iron-sulfur cluster assembly ATPase protein SufC
  sufS (jk0981): Cysteine desulfurase (EC 2.8.1.7), SufS subfamily
  sufU (jk0980): Iron-sulfur cluster assembly scaffold protein
  sufT (jk0979): Predicted Fe-S cluster assembly protein
Operon metE
  Site: AGTGATCTAGTTGACA at -219 (score 3.8)
  metE (jk0234): 5-methyltetrahydropteroyltriglutamate--homocysteine methyltransferase (EC 2.1.1.14)
Operon pck
  Site: TGTTACGCAGGTCTCA at -190 (score 4)
  pck (jk0151): Phosphoenolpyruvate carboxykinase [GTP] (EC 4.1.1.32)
Operon aldA
  Site: TGTGAGGTGCGCCACA at -87 (score 4.6)
  aldA (jk0202): Aldehyde dehydrogenase (EC 1.2.1.3)
Operon pta-ackA
  Sites: AGTGAACTGAAACTCC at -37 (score 3.5); TGTGATCTGTGTCTAT at -8 (score 3.4)
  pta (jk0250): Phosphate acetyltransferase (EC 2.3.1.8)
  ackA (jk0251): Acetate kinase (EC 2.7.2.1)
Operon ltsA
  Site: TGTAATACACATCACT at -130 (score 4.1)
  ltsA (jk0714): Asparagine synthetase [glutamine-hydrolyzing] (EC 6.3.5.4)
Operon fadH
  Sites: GGTGACTTGAGTCTCC at -276 (score 3.8); TGTAGTTCCGGTCACA at -247 (score 3.6); TGTGACCGAAGTCACG at -142 (score 4.3)
  fadH (jk0075): 2,4-dienoyl-CoA reductase [NADPH] (EC 1.3.1.34)
Operon fadA1-fadB1
  Site: TGTGGCGTGAGACACA at -106 (score 4.4)
  fadA1 (jk0160): 3-ketoacyl-CoA thiolase (EC 2.3.1.16) / Acetyl-CoA acetyltransferase (EC 2.3.1.9)
  fadB1 (jk0159): Enoyl-CoA hydratase [isoleucine degradation] (EC 4.2.1.17) / 3-hydroxyacyl-CoA dehydrogenase (EC 1.1.1.35) / 3-hydroxybutyryl-CoA epimerase (EC 5.1.2.3)
Operon gdh
  Site: AATGACTGTCATCACA at -72 (score 3.8)
  gdh (jk1192): NADP-specific glutamate dehydrogenase (EC 1.4.1.4)
Operon aceA
  Site: AGAGAGCCACATCACG at -300 (score 3.8)
  aceA (jk1933): Isocitrate lyase (EC 4.1.3.1) / Methylisocitrate lyase (EC 4.1.3.30)
Operon prpD-prpC
  Site: AGTGAGGCGCACCACA at -48 (score 4.3)
  prpD (jk1666): 2-methylcitrate dehydratase (EC 4.2.1.79)
  prpC (jk1665): 2-methylcitrate synthase (EC 2.3.3.5)
Operon gabD2
  Site: GGTGTATGACTTCACT at -5 (score 3.4)
  gabD2 (jk0450): Succinate-semialdehyde dehydrogenase [NADP+] (EC 1.2.1.16)
Operon acx
  Site: AGAGTCGCGGATCACA at -37 (score 3.9)
  acx (jk1941): Acyl-CoA oxidase 1, peroxisomal (EC 1.3.3.6)
Operon fabG2-fas
  Site: GGTGTGCTCGATCACA at -30 (score 4)
  fabG2 (jk0822): 3-oxoacyl-[acyl-carrier protein] reductase (EC 1.1.1.100)
  fas (jk0821): Acyl dehydratase
Operon fadA2
  Site: TGTGATCGAGCACACC at -69 (score 4)
  fadA2 (jk0823): 3-ketoacyl-CoA thiolase (EC 2.3.1.16) / Acetyl-CoA acetyltransferase (EC 2.3.1.9)
Operon fadE6
  Site: AGAGATGCACGTCACA at -160 (score 4.5)
  fadE6 (jk1462): Butyryl-CoA dehydrogenase (EC 1.3.99.2)
Operon pqo
  Site: AGTGATGTGTATTACA at -85 (score 4.1)
  pqo (jk0715): Pyruvate oxidase [ubiquinone, cytochrome] (EC 1.2.2.2)
Operon fadD6
  Site: AGTAACGTGCATCACG at -52 (score 3.7)
  fadD6 (jk1915): Long-chain-fatty-acid--CoA ligase (EC 6.2.1.3)
Operon cg0360
  Sites: AGTGACATAAGTAGCG at -29 (score 3.4); TGTTACTAGAATGACG at -10 (score 3.4)
  cg0360 (jk1964): Predicted phosphatase
Operon glxR
  Site: CGTGATGTACGCTACA at -72 (score 3.8)
  glxR (jk1972): Carbohydrate and energy metabolism global transcriptional regulator GlxR, Crp family
Operon gltB-gltD
  Sites: CGTGACTTCGGTCACA at -227 (score 4.3); GGAGACTCAAGTCACC at -93 (score 3.8)
  gltB (jk0076): Glutamate synthase [NADPH] large chain (EC 1.4.1.13)
  gltD (jk0077): Glutamate synthase [NADPH] small chain (EC 1.4.1.13)
Operon gltA
  Site: TGTCATCTGCGTCACA at -221 (score 4.2)
  gltA (jk0426): Citrate synthase (EC 2.3.3.1)
Operon fadD5
  Site: CGTGATCTACACCACT at -138 (score 4.3)
  fadD5 (jk0597): Long-chain-fatty-acid--CoA ligase (EC 6.2.1.3)
